Pathway figure: Adipocyte Fatty Acid Binding Protein Promotes the Onset and Progression of Liver Fibrosis via Mediating the Crosstalk between Liver Sinusoidal Endothelial Cells and Hepatic Stellate Cells
Paper: Adipocyte Fatty Acid Binding Protein Promotes the Onset and Progression of Liver Fibrosis via Mediating the Crosstalk between Liver Sinusoidal Endothelial Cells and Hepatic Stellate Cells. Xiaoping Wu, et al. Adv Sci (Weinh). 2021 Jun;8(11):2003721. PMC8188197, F8

Caption: Schematic diagram illustrating the mechanism whereby A‐FABP potentiates liver fibrosis. In response to chronic liver injury, the expression and the subsequent secretion of A‐FABP from LSECs are induced. Elevated A‐FABP potentiates LSEC capillarization through activating Hh signaling pathway thus initiates HSC activation. On the other hand, LSEC‐derived A‐FABP acts in a paracrine manner which diffuses into HSCs and stimulates the transactivation of TGFβ1 gene through activating the JNK/c‐Jun signaling. Enhanced TGFβ1 perpetuates HSC activation and facilitates the fibrogenic events such as fibrogenic cytokine expression and deposition of scar matrix, therefore exaggerating liver fibrosis.
